Curated chemical-gene interactions, Comparative Toxicogenomics Database
Organism: Rattus norvegicus

The compound results in increased expression of mRNA:
- C3 (PMID 12117614)

Compound: 7alpha-methyl-17alpha-ethynylestradiol (MeSH C475050)
